MGLL (Homo sapiens): relations recorded in HumanCyc
The pairs below are inferred automatically from reactions and complexes. Any citations are for those, not for the pair itself.

MGLL catalyses a step that precedes the step catalysed by GK [PMID 1249056, 3955067, 7295321, 9495531, 9719371, 11470505 and 7 more]; GK2 [PMID 1249056, 3955067, 7295321, 9495531, 11470505, 15272052 and 6 more]; GK3 [PMID 1249056, 3955067, 7295321, 11470505, 15272052, 15845384 and 5 more]; GK5.
MGLL controls consumption of 1-acyl-sn-glycerol.
MGLL controls production of fatty acid [PMID 15272052, 18452279, 19957260, 19962385]; glycerol [PMID 1249056, 3955067, 7295321, 9495531, 11470505, 15272052 and 5 more].